MNXR114895: sorbose reductase

Reaction: H(+) (MNXM1) + keto-L-sorbose (MNXM59041) + NADPH (MNXM738702) = NADP(+) (MNXM5) + D-sorbitol (MNXM736685)
Mass and charge balanced.
Compounds:
- H(+) (MNXM1; mnx:PROTON), H, charge 1, SMILES [H+]
- keto-L-sorbose (MNXM59041; chebi:13172), C6H12O6, charge 0, SMILES O=C(CO)[C@@H](O)[C@H](O)[C@@H](O)CO
- NADPH (MNXM738702; chebi:57783), C21H26N7O17P3, charge -4, SMILES NC(=O)C1=CN([C@@H]2O[C@H](COP(=O)([O-])OP(=O)([O-])OC[C@H]3O[C@@H](N4C=NC5=C4N=CN=C5N)[C@H](OP(=O)([O-])[O-])[C@@H]3O)[C@@H](O)[C@H]2O)C=CC1
- NADP(+) (MNXM5; chebi:58349), C21H25N7O17P3, charge -3, SMILES NC(=O)C1=CC=C[N+]([C@@H]2O[C@H](COP(=O)([O-])OP(=O)([O-])OC[C@H]3O[C@@H](N4C=NC5=C4N=CN=C5N)[C@H](OP(=O)([O-])[O-])[C@@H]3O)[C@@H](O)[C@H]2O)=C1
- D-sorbitol (MNXM736685; chebi:17924), C6H14O6, charge 0, SMILES OC[C@@H](O)[C@@H](O)[C@H](O)[C@@H](O)CO
EC numbers: 1.1.1.289 (sorbose reductase)

The same reaction in each source database:
- MetaCyc 1.1.1.289-RXN: D-sorbitol + NADP+ = keto-L-sorbose + NADPH + H+
- Rhea 14609: D-sorbitol + NADP(+) = keto-L-sorbose + NADPH + H(+)
- ModelSEED rxn42022: NADP + Sorbitol = NADPH + H+ + keto-L-sorbose
